A KEGG ortholog group

## Functional classification
  KEGG Orthology (KO) > Not Included in Pathway or Brite > Unclassified: metabolism > Enzymes with EC numbers

Name of this ortholog: (E)-2-((N-methylformamido)methylene)succinate hydrolase
KEGG ortholog K23465
Symbol: tgnD
EC: 3.5.1.-

## Cross-references
  COG: COG0596

## References
  Perchat N et al. Elucidation of the trigonelline degradation pathway reveals previously undescribed enzymes and metabolites. Proc Natl Acad Sci U S A 115:E4358-E4367 (2018) doi:10.1073/pnas.1722368115
